SynGO synapse annotation of Agap2
GO-CAM causal activity model. Organism: Mus musculus.
Rationale: Discussion: -Literal:"Here we are able to show that (AGAP2) associate with multiple layers of the core-scafolding machinery at the PSD. In this article the authors give strong evidence for localization for AGAP2 at the postsynapse of glutamatergic synapses. They first identify AGAP2 in triton insoluble fractions highly enriched in postsynaptic densities (PSDs). Later, using co-immunoprecipitation assays they show tah tAGAp2 interacts with two well known markers of the PSD: Dlg4 (PSD95) and Syngap1.. Experimental description: Materials and Methods sectin: "Postsynaptic Density Preparations" -Literal". Postsynaptic density preparations were performed (...from) adult mouse (3-4 months in age) cortex ..."
Gene products: Agap2

Annotated activities:
1. activity of Agap2 [cell fractionation, direct assay, immunodetection assay, qualitative western immunoblotting: PMID 28706196]
   occurs in: postsynapse (part of glutamatergic synapse (part of cerebral cortex)) [PMID 28706196]